Pathway: glycolysis
Organism: Prochlorococcus marinus (strain MIT 9515)

Class: Carbohydrate degradation

Sub-pathway: D-glyceraldehyde 3-phosphate and glycerone phosphate from D-glucose
Step 2 of 4: Glucose-6-phosphate isomerase, gene pgi (P9515_09721), UniProt A2BWL8, EC 5.3.1.9
  alpha-D-glucose 6-phosphate = beta-D-fructose 6-phosphate [RHEA:11816]
  Location: Cytoplasm
  Function: Catalyzes the reversible isomerization of glucose-6-phosphate to fructose-6-phosphate.
  Evidence for the pathway: by sequence model

Sub-pathway: D-glyceraldehyde 3-phosphate from glycerone phosphate
Step 1 of 1: Triosephosphate isomerase, gene tpiA (P9515_09041), UniProt A2BWF0, EC 5.3.1.1
  D-glyceraldehyde 3-phosphate = dihydroxyacetone phosphate [RHEA:18585]
  Location: Cytoplasm
  Evidence for the pathway: by sequence model

Sub-pathway: pyruvate from D-glyceraldehyde 3-phosphate
Step 2 of 5: Phosphoglycerate kinase, gene pgk (P9515_02241), UniProt A2BUH2, EC 2.7.2.3
  (2R)-3-phosphoglycerate + ATP = (2R)-3-phospho-glyceroyl phosphate + ADP [RHEA:14801]
  Location: Cytoplasm
  Evidence for the pathway: by sequence model
Step 4 of 5: Enolase, gene eno (P9515_02371), UniProt A2BUI5, EC 4.2.1.11
  (2R)-2-phosphoglycerate = phosphoenolpyruvate + H2O [RHEA:10164]
  Cofactors: Mg(2+)
  Location: Cytoplasm. Secreted. Cell surface
  Evidence for the pathway: by sequence model
